Organism: Aneurinibacillus thermoaerophilus

Member: Phosphoheptose isomerase, gene gmhA, UniProt Q9AGY7, EC 5.3.1.28
  2 D-sedoheptulose 7-phosphate = D-glycero-alpha-D-manno-heptose 7-phosphate + D-glycero-beta-D-manno-heptose 7-phosphate [RHEA:27489]
  Cofactors: Zn(2+)
  Location: Cytoplasm
Member: D-glycero-alpha-D-manno-heptose-1,7-bisphosphate 7-phosphatase, gene gmhB, UniProt Q9AGY5, EC 3.1.3.83
  D-glycero-alpha-D-manno-heptose 1,7-bisphosphate + H2O = D-glycero-alpha-D-manno-heptose 1-phosphate + phosphate [RHEA:28522] PMID:11279237
  Cofactors: Mg(2+), Zn(2+)
  Location: Cytoplasm
  Function: Converts the D-glycero-alpha-D-manno-heptose 1,7-bisphosphate intermediate into D-glycero-alpha-D-manno-heptose 1-phosphate by removing the phosphate group at the C-7 position.
  Evidence for the pathway: experimental (PMID:11279237)
Member: D-glycero-alpha-D-manno-heptose 7-phosphate kinase, gene hddA, UniProt Q9AGY8, EC 2.7.1.168
  D-glycero-alpha-D-manno-heptose 7-phosphate + ATP = D-glycero-alpha-D-manno-heptose 1,7-bisphosphate + ADP + H(+) [RHEA:27570] PMID:11279237
  Evidence for the pathway: experimental (PMID:11279237)
Member: D-glycero-alpha-D-manno-heptose 1-phosphate guanylyltransferase, gene hddC, UniProt Q9AGY6, EC 2.7.7.71
  D-glycero-alpha-D-manno-heptose 1-phosphate + GTP + H(+) = GDP-D-glycero-alpha-D-manno-heptose + diphosphate [RHEA:27461] PMID:11279237
  Evidence for the pathway: experimental (PMID:11279237)

Pathway: S-layer biogenesis (cell surface structure biogenesis) in Aneurinibacillus thermoaerophilus.
